# Zfp148 (zinc finger protein 148)

Organism: Mus musculus
Source: TRRUST v2
Content: regulatory links found by sentence-based text mining and checked by hand

Activated targets (3):
- Gata1 (GATA binding protein 1): PMID 19723625, 24549639
- Tal1 (T cell acute lymphocytic leukemia 1): PMID 24549639
- Tph1 (tryptophan hydroxylase 1): PMID 23395646

Repressed targets (1):
- Spi1 (Spi-1 proto-oncogene): PMID 24549639

Targets, direction not stated (2):
- Rnls (renalase, FAD-dependent amine oxidase): PMID 25295465
- Cdkn1a (cyclin dependent kinase inhibitor 1A): PMID 10066455
